MNXR149207: chloromuconate cycloisomerase

Reaction: H(+) + 3-chloro-cis,cis-muconate = cis-4-carboxymethylenebut-2-en-4-olide + chloride
Mass and charge balanced.
Compounds:
- H(+) (MNXM1; mnx:PROTON), H, charge 1, SMILES [H+]
- 3-chloro-cis,cis-muconate (MNXM2186; chebi:17589), C6H3ClO4, charge -2, SMILES O=C([O-])/C=C\C(Cl)=C/C(=O)[O-]
- cis-4-carboxymethylenebut-2-en-4-olide (MNXM732407; chebi:18371), C6H4O4, charge 0, SMILES O=C(O)/C=C1\C=CC(=O)O1
- chloride (MNXM735978; chebi:17996), Cl, charge -1, SMILES [Cl-]
EC numbers: 5.5.1.7 (chloromuconate cycloisomerase)

The same reaction in each source database:
- KEGG R05391: 3-Chloro-cis,cis-muconate <=> cis-4-Carboxymethylenebut-2-en-4-olide + Hydrochloric acid
